Reaction: UDP-glucose:flavonol 7-O-beta-D-glucosyltransferase
KEGG reaction R07338

Equation:
UDP-glucose + Flavonol <=> UDP + Flavonol 7-O-beta-D-glucoside

Compounds:
  UDP (C00015, C9H14N2O12P2)
  UDP-glucose (C00029, C15H24N2O17P2)
  Flavonol (C01495, C15H10O3)
  Flavonol 7-O-beta-D-glucoside (C15580, C21H20O9)

Substrate-product pairs:
  UDP / UDP-glucose (RC00005)

Enzymes:
  flavonol 7-O-beta-glucosyltransferase (EC 2.4.1.237)

Cross-references:
  RHEA: 23167
